OR2A7 (olfactory receptor, family 2, subfamily A, member 7)
Signalling relations curated in SPIKE. Organism: Homo sapiens.

Member of: Olfactory receptors-F2 (family)